An enzyme

Reaction
  Hydrolysis of dipeptides, preferentially hydrophobic dipeptides including prolyl amino acids

Reactions in KEGG
  Carnosine + H2O <=> beta-Alanine + L-Histidine (R01166)
  Homocarnosine + H2O <=> 4-Aminobutanoate + L-Histidine (R01992)

Pathways
  Arginine and proline metabolism (map00330)
  Histidine metabolism (map00340)
  beta-Alanine metabolism (map00410)
  Metabolic pathways (map01100)

The enzyme described above: cytosol nonspecific dipeptidase
EC 3.4.13.18
Class: Hydrolases > Acting on peptide bonds (peptidases) > Dipeptidases
Also called: N2-beta-alanylarginine dipeptidase; glycyl-glycine dipeptidase; glycyl-leucine dipeptidase; iminodipeptidase; peptidase A; Pro-X dipeptidase; prolinase; prolyl dipeptidase; prolylglycine dipeptidase; L-prolylglycine dipeptidase; diglycinase; Gly-Leu hydrolase; glycyl-L-leucine dipeptidase; glycyl-L-leucine hydrolase; glycyl-L-leucine peptidase; L-amino-acyl-L-amino-acid hydrolase; glycylleucine peptidase; glycylleucine hydrolase; glycylleucine dipeptide hydrolase; non-specific dipeptidase; human cytosolic non-specific dipeptidase

Comment
  A zinc enzyme with broad specificity, varying somewhat with source species. Activated and stabilized by dithiothreitol and Mn2+. Inhibited by bestatin and leucine.

Orthologs
  cytosolic nonspecific dipeptidase (CNDP2, K08660): human CNDP2

History
  EC 3.4.13.18 created 1961 as EC 3.4.3.1 and EC 3.4.3.2, transferred 1972 to EC 3.4.13.1 and EC 3.4.13.2, transferred 1978 to EC 3.4.13.11, part transferred 1992 to EC 3.4.13.18, modified 2000 (EC 3.4.13.15 created 1989, incorporated 1992)

References
  Bauer K. Cytosol non-specific dipeptidase. In: Barrett AJ, Rawlings ND, Woessner JF (eds). Handbook of Proteolytic Enzymes. London: Academic Press; 1998. p. 1520-1522.
